# Musaroside
KEGG compound C08875
Also called: Sarmutogenin 3-O-beta-D-digitaloside

[Properties]
- Formula: C30H44O10
- Exact mass: 564.2934
- Mol weight: 564.66

[Classification]
- Phytochemical compounds > Terpenoids > Steroids > Cardanolide
- Glycosides > O-glycosides > Cardiac glycosides

[Cross-references]
- CAS: 465-97-4
- PubChem: 11068
- KNApSAcK: C00003631
- NIKKAJI: J91.731A
